Receptor: LRRTM2
Organism: Homo sapiens
Protein name: Leucine-rich repeat transmembrane neuronal protein 2

Ligands in cell-cell communication lists:
1. NRG2 (Pro-neuregulin-2, membrane-bound isoform): listed by Cellinker (via LIANA), LIANA consensus, NicheNet v2
2. NRXN1 (Neurexin-1): listed by CellChatDB v2, ConnectomeDB2025; NRXN signalling; cell-cell contact; inferred from the human pair; PMID 20519524, 20064387, 20064388, 39394199
3. NRXN2 (Neurexin-2): listed by CellChatDB v2, ConnectomeDB2025; NRXN signalling; cell-cell contact; inferred from the human pair; PMID 20519524, 20064387, 20064388
4. NRXN3 (Neurexin-3): listed by CellChatDB v2, ConnectomeDB2025; NRXN signalling; cell-cell contact; inferred from the human pair; PMID 20519524, 20064387, 20064388
5. FGFR3 (Fibroblast growth factor receptor 3): listed by Cellinker (via LIANA)
6. MOG (Myelin-oligodendrocyte glycoprotein): listed by Cellinker (via LIANA)